The involvement of TNFAlpha-mediated signaling pathways in insulin resistance
IKKβ suppression of TSC1 function links the mTOR pathway with insulin resistance. Dung-Fang Lee, et al. Int J Mol Med. ;22(5):633-638. PMC2586899, F4

A model of the involvement of TNFα-mediated signaling pathways in insulin resistance. Multiple IRS1 serine kinases, including IKKβ, JNK, mTOR, and S6K1, are involved in TNFα-induced serine phosphorylation and inactivation of IRS1, resulting in interference with insulin action.

Possible Homo sapiens genes, matched automatically to the figure's text: IRS1, TSC1, TSC2, MTOR
Possible Mus musculus genes, matched automatically to the figure's text: Irs1, Tsc1, Tsc2, Mtor
